NAD Metabolism and its biological role in mammalian cells
Cardiac Energy Metabolism in Heart Failure. Gary D. Lopaschuk, et al. Circ Res. ;128(10):1487-1513. PMC8136750, F2

NAD carries electrons generated from substrate catabolism, e.g. TCA cycle or glycolysis, to oxidative phosphorylation for ATP production. The NAD+/NADH ratio determines cellular redox and metabolic fluxes. NAD+ is consumed by multiple enzymes, e.g. Sirtuins and PARPs, for protein and nucleotide modification thus regulating signal transduction. These reactions generate nicotinamide (NAM), which, through the salvage pathway, is converted into nicotinamide mononucleotide (NMN) by nicotinamide phosphoribosyl transferase (NAMPT). The NMN is converted to NAD+ by nicotinamide mononucleotide adenyltransferase (NMNAT). Alternatively, nicotinamide riboside (NR) can be phosphorylated by nicotinamide riboside kinase (NRK) 1 or 2 to form NMN. NAD+ can also be synthesized from nicotinic acid (NA) in the Preiss-Handler pathway or from tryptophan in the de novo pathway. Both pathways generate nicotinic acid mononucleotide (NaMN). NMNAT then converts NaMN to nicotinic acid adenine dinucleotide (NaAD) which is further metabolized into NAD+ by NAD synthase (NADS).

Automatic matches of the figure's words to Homo sapiens gene names (unchecked): NRK, CD38, NAMPT
